L-tryptophan biosynthesis in Dehalococcoides mccartyi (strain ATCC BAA-2100 / JCM 16839 / KCTC 5957 / BAV1)

Class: Amino-acid biosynthesis

Sub-pathway: L-tryptophan from chorismate
Step 4 of 5: Indole-3-glycerol phosphate synthase, gene trpC (DehaBAV1_1274), UniProt A5FPM3, EC 4.1.1.48
  1-(2-carboxyphenylamino)-1-deoxy-D-ribulose 5-phosphate + H(+) = (1S,2R)-1-C-(indol-3-yl)glycerol 3-phosphate + CO2 + H2O [RHEA:23476]
  Evidence for the pathway: by sequence model
Step 5 of 5: Tryptophan synthase alpha chain, gene trpA (DehaBAV1_1278), UniProt A5FPL3, EC 4.2.1.20
  (1S,2R)-1-C-(indol-3-yl)glycerol 3-phosphate + L-serine = D-glyceraldehyde 3-phosphate + L-tryptophan + H2O [RHEA:10532]
  Function: The alpha subunit is responsible for the aldol cleavage of indoleglycerol phosphate to indole and glyceraldehyde 3-phosphate.
  Evidence for the pathway: by sequence model
